Possible Homo sapiens genes, matched automatically to the figure's text: TLR4, CD14, MAL, MYD88, IRAK1, IRAK4, TRAF6, TAB1, TAB2

Caption: The Toll pathway in the fruit fly and the Toll-like receptor (TLR) 4 pathway in the mouse. (A) The Toll pathway in Drosophila melanogaster mainly detects fungi and Gram-positive bacteria. The Toll receptor is triggered upon binding by the cleaved form of the cytokine Spaetzle, which is processed by Spaetzle-processing enzyme (SPE) and other serine proteases that are regulated by the pathogen recognition peptidoglycan recognition proteins (PGRP) PGRP-SA, PGRP-SD, GNBP1, and GNBP3. Serine protease Persephone (Psh) is activated by virulence factors secreted by entomopathogenic fungi and is regulated by Necrotic, a Psh inhibitor. Toll receptor activation results in the recruitment of adaptor proteins in the cytoplasm including myeloid differentiation primary response 88 (dMyD88), Tube, and Pelle, which promotes signaling to Cactus and its ankyrin-repeat domains. Cactus is normally bound to the Nuclear Factor kappa B (NF-κB) transcription factors Dorsal-related Immunity Factor (DIF) and Dorsal, but upon activation of the signaling pathway, it is phosophorylated, dissociated from DIF or Dorsal and degraded. These signaling events result in the nuclear translocation of DIF or Dorsal that induce the transcriptional upregulation of antimicrobial peptide (AMP) genes, such as Drosomycin. (B) TLR4 receptor in Mus musculus functions together with Lymphocyte Antigen 96 (MD2) and Cluster of Differentiation 14 (CD14) to detect lipopolysaccharides (LPS) from Gram-negative bacteria. MyD88 is recruited with Interleukin-1 receptor-associated kinases 1 and 4 (IRAK1, IRAK4), receptor-interacting protein 1 (RIP1) and Tumor Necrosis Factor (TNF) receptor associated factor 6 (TRAF6). The latter ubiquitinates itself to recruit Transforming Growth Factor beta (TGF-β) activated kinase 1 (TAK1) and TAK1-associated binding proteins 1 and 2 (TAB1 and TAB2), which result in the activation of the IκB kinase (IKK) complex that phosphorylates the Inhibitor of NF-κB (IκB). This leads to the release of NF-κB that translocates to the nucleus and initiates the transcriptional induction of inflammatory and immune response related genes.
Paper: Bacterial and fungal pattern recognition receptors in homologous innate signaling pathways of insects and mammals. Bethany A. Stokes, et al. Front Microbiol. 2015;6:19. PMC4309185, FIGURE 1
Pathway figure: Toll pathway in the fruit fly and the Toll-like receptor (TLR) 4 pathway in the mouse
